Organism: Homo sapiens

Regulation collected from pathway and interaction resources:
- MYC (Myc proto-oncogene protein) inhibits [this gene product] [SPIKE; PMID 17093053]

Intercellular roles and location: intracellular, secreted

Target: ANKDD1A
Identifier: Q495B1
Protein name: Ankyrin repeat and death domain-containing protein 1A